Organism: Clostridium acidurici (Gottschalkia acidurici)

Member: Formate--tetrahydrofolate ligase, gene fhs, UniProt P13419, EC 6.3.4.3
  (6S)-5,6,7,8-tetrahydrofolate + formate + ATP = (6R)-10-formyltetrahydrofolate + ADP + phosphate [RHEA:20221]
  Evidence for the pathway: by sequence model

Pathway: tetrahydrofolate interconversion (one-carbon metabolism) in Clostridium acidurici (Gottschalkia acidurici).
